Negative regulator of flagellin synthesis (flgM, b1071, UniProt P0AEM4)

Organism: Escherichia coli K-12 MG1655
General function: transcription, DNA-templated
Specific function: Responsible for the coupling of flagellin expression to flagellar assembly by preventing expression of the flagellin genes when a component of the middle class of proteins is defective. It negatively regulates flagellar genes by inhibiting the activity of FliA by directly binding to FliA.

Gene Ontology:
Function: bacterial-type flagellum organization; negative regulation of transcription, DNA-templated; transcription, DNA-templated